Type: protein
Organism: Homo sapiens

Targets:
[this protein] up-regulates the activity of BCL6 by binding. PMID 10898795
[this protein] represses the expression of PPARG by transcriptional regulation. PMID 22395773
[this protein] represses the expression of SNAI2 by transcriptional regulation (indirect). PMID 18588516

Regulator: NCOR1
Identifier: O75376
Protein name: Nuclear receptor corepressor 1